Pterocarpan phytoalexin biosynthesis: steps and enzymes across species

Class: Phytoalexin biosynthesis. Curated in 4 organisms.

Members:
- Isoflavone reductase (EC 1.3.1.45), 3 proteins: (3R)-vestitone + NADP(+) = 2'-hydroxyformononetin + NADPH + 2 H(+)
- Glycinol 4-dimethylallyltransferase (EC 2.5.1.36), 1 protein: (6aS,11aS)-3,6a,9-trihydroxypterocarpan + dimethylallyl diphosphate = (6aS,11aS)-2-dimethylallyl-3,6a,9-trihydroxypterocarpan + diphosphate; (6aS,11aS)-3,6a,9-trihydroxypterocarpan + dimethylallyl diphosphate = (6aS,11aS)-4-dimethylallyl-3,6a,9-trihydroxypterocarpan + diphosphate
